MNXR177233: RXN-8439.c

Reaction: fagopyritol A1 (MNXM727037) + Galactosides (MNXM737972) = fagopyritol A2 (MNXM727039)
Not balanced or not checked.
Compounds:
- fagopyritol A1 (MNXM727037; chebi:156276), C12H22O11, charge 0, SMILES OC[C@H]1O[C@H](O[C@H]2[C@H](O)[C@@H](O)[C@@H](O)[C@H](O)[C@@H]2O)[C@H](O)[C@@H](O)[C@H]1O
- Galactosides (MNXM737972; seedM:cpd27138), C6H11O6*, charge 0, SMILES [*]OC1O[C@H](CO)[C@H](O)[C@H](O)[C@H]1O
- fagopyritol A2 (MNXM727039; metacycM:CPD-8256), C18H32O16, charge 0, SMILES OC[C@H]1O[C@H](OC[C@H]2O[C@H](O[C@H]3[C@H](O)[C@@H](O)[C@@H](O)[C@H](O)[C@@H]3O)[C@H](O)[C@@H](O)[C@H]2O)[C@H](O)[C@@H](O)[C@H]1O

The same reaction in each source database:
- ModelSEED rxn24925 (RXN-8439.c): O-alpha-D-galactopyranosyl-(1->3)-1D-chiro-inositol + Galactosides = O-alpha-D-galactopyranosyl-(1->6)-O-alpha-D-galactopyranosyl-(1->3)-1D-chiro-inositol
